Anthracene degradation pathway (EAWAG Biocatalysis/Biodegradation Database)

Anthracene Pathway Map
Anthracene is a persistent and toxic polycyclic hydrocarbon used in dyes, wood preservatives, coal tar and insecticides. It is commonly found at sites of gas factory pollution. The compound is considered toxic, but toxicology data specific to anthracene is uncommon, or somewhat conflicting. Dean-Ross et al. (2001) state that anthracene is neither genotoxic nor carcinogenic, but is a threat to the environment because of its toxicity to aquatic life, especially through photo-induced toxicity. Ma, Zhang, and Wong (2003) state that anthracene is a priority pollutant because it is carcinogenic, and may cause aberration and mutation in biological tissues.
Anthracene biodegradation by Gram-negative and Gram-positive bacteria and numerous fungi has been reported (Cerniglia, CE, 1992. Biodegradation of Polycyclic Aromatic Hydrocarbons. Biodegradation, 3: 351-368). This pathway map is limited to bacterial metabolism of anthracene. Pseudomonas spp. strains with plasmids containing genes for naphthalene degradation were found to mineralize anthracene (Sanseverino et al., 1993). Bacteria initiate anthracene degradation by hydroxylation of the aromatic ring to yield cis-1,2-dihydroanthracene-1,2-diol (Evans et al., 1965; Akhtar et al., 1975; Jerina et al., 1976). This intermediate is converted to anthracene-1,2-diol, which is cleaved at the meta position to yield 4-(2-hydroxynaph-3-yl)-2-oxobut-3-enoate (Evans et al., 1965). This compound may spontaneously rearrange to form 6,7-benzocoumarin or be converted to 3-hydroxy-2-naphthoate, from which degradation proceeds through 2,3-dihydroxynaphthalene to salicylate (Evans et al., 1965). This pathway has been identified in Gram-negative bacteria (Evans et al, 1965) and the upper stage of the pathway, through the meta cleavage of anthracene-1,2-diol, has been observed in Gram-positive bacteria (Dean-Ross et al., 2001; Moody et al., 2001). Mycobacterium sp. strain LB501T can degrade 3-hydroxy-2-naphthoate acid through o-phthalate instead of naphthalene/salicylate (van Herwijnen et al., 2003).
The Gram-positive bacteria Rhodococcus sp. (Dean-Ross et al., 2001) and Mycobacterium vanbaalenii PYR-1 (formerly Mycobacterium sp. strain PYR-1) (Moody et al., 2001) also show ortho cleavage of anthracene-1,2-diol to produce 3-[(Z)-2-carboxyvinyl]-2-napthoate (Dean-Ross et al., 2001; Moody et al., 2001). M. vanbaalenii PYR-1 can produce 1-methoxy-2-hydroxyanthracene from anthracene-1,2-diol, representing a third pathway branch from this intermediate, not shown (Moody et al., 2001). In addition to initiating anthracene degradation by 1,2-hydroxylation, M. vanbaalenii PYR-1 can catalyze 9,10-hydroxylation of anthracene to produce anthracene-9,10-dihydrodiol, which is converted to 9,10-dihydroxyanthracene, which spontaneously tautomerizes to 9,10-anthraquinone (Moody et al., 2001).
Organisms known to start this pathway: Mycobacterium vanbaalenii PYR-1; Pseudomonas rhodesiae KK1; Rhodococcus sp.; Sphingomonas paucimobilis EPA 505; Sphingomonas sp. LB 126.

Reactions in order from the starting compound:
1. naphthalene 1,2-dioxygenase (EC 1.14.12.12): Anthracene (c1ccc2cc3ccccc3cc2c1) + NADH + H+ + O2 => cis-1,2-Dihydroanthracene-1,2-diol (O[C@H]1C=Cc2cc3ccccc3cc2[C@H]1O) + NAD+; rule bt0367: vic-unsubstituted Aromatic to vic-Dihydrodihydroxyaromatic; reference: Dean-Ross D, Moody JD, Freeman JP, Doerge DR, Cerniglia CE. FEMS Microbiol Lett (2001) 204(1): 205-11.
2. anthracene 9,10-dioxygenase (EC 1.14.-.-): Anthracene (c1ccc2cc3ccccc3cc2c1) + O2 + 2H+ + 2e- => cis-9,10-Dihydroanthracene-9,10-diol (OC1c2ccccc2C(O)c2ccccc12); reference: Dean-Ross D, Moody JD, Freeman JP, Doerge DR, Cerniglia CE. FEMS Microbiol Lett (2001) 204(1): 205-11.
3. 1,2-dihydroxy-1,2-dihydronaphthalene dehydrogenase (EC 1.3.1.29): cis-1,2-Dihydroanthracene-1,2-diol (O[C@H]1C=Cc2cc3ccccc3cc2[C@H]1O) + NAD+ => Anthracene-1,2-diol (Oc1ccc2cc3ccccc3cc2c1O) + NADH + H+; rule bt0255: vic-Dihydrodihydroxyaromatic to vic-Dihydroxyaromatic; reference: Dean-Ross D, Moody JD, Freeman JP, Doerge DR, Cerniglia CE. FEMS Microbiol Lett (2001) 204(1): 205-11.
4. cis-9,10-dihydroanthracene-9,10-diol dehydrogenase (EC 1.1.-.-): cis-9,10-Dihydroanthracene-9,10-diol (OC1c2ccccc2C(O)c2ccccc12) => 9,10-Anthraquinone (O=C1c2ccccc2C(=O)c2ccccc12) + 2H+ + 2e- + 2H+ + 2e-; via [9,10-Dihydroxyanthracene]; rule bt0002: secondary Alcohol to Ketone; rule bt0002: secondary Alcohol to Ketone; reference: Dean-Ross D, Moody JD, Freeman JP, Doerge DR, Cerniglia CE. FEMS Microbiol Lett (2001) 204(1): 205-11.
5. anthracene-1,2-diol 1,2-dioxygenase (EC 1.13.11.-): Anthracene-1,2-diol (Oc1ccc2cc3ccccc3cc2c1O) + O2 => 3-[(Z)-2-carboxyvinyl]-2-naphthoate ([O-]C(=O)\C=C/c1cc2ccccc2cc1C([O-])=O); rule bt0254: vic-Dihydroxyaromatic to intradiol ring cleavage; reference: Dean-Ross D, Moody JD, Freeman JP, Doerge DR, Cerniglia CE. FEMS Microbiol Lett (2001) 204(1): 205-11.
6. anthracene-1,2-diol 1,2-dioxygenase (EC 1.13.11.-): Anthracene-1,2-diol (Oc1ccc2cc3ccccc3cc2c1O) + O2 => cis-4-(2-Hydroxynaph-3-yl)-2-oxobut-3-enoate (Oc1cc2ccccc2cc1\C=C/C(=O)C([O-])=O) + H+; reference: EVANS WC, FERNLEY HN, GRIFFITHS E. Biochem J (1965) 95: 819-31.
7. cis-4-(2-hydroxynaph-3-yl)-2-oxobut-3-enoate hydratase-aldolase (EC 4.1.2.-): cis-4-(2-Hydroxynaph-3-yl)-2-oxobut-3-enoate (Oc1cc2ccccc2cc1\C=C/C(=O)C([O-])=O) + H2O + H2O => 3-Hydroxy-2-naphthoate (Oc1cc2ccccc2cc1C([O-])=O) + Pyruvate + 2H+ + 2e-; via [3-Hydroxy-2-napthaldehyde]; rule bt0003: Aldehyde to Carboxylate; reference: EVANS WC, FERNLEY HN, GRIFFITHS E. Biochem J (1965) 95: 819-31.
8. no enzyme named: cis-4-(2-Hydroxynaph-3-yl)-2-oxobut-3-enoate (Oc1cc2ccccc2cc1\C=C/C(=O)C([O-])=O) => 6,7-Benzocoumarin (O=C1Oc2cc3ccccc3cc2C=C1) + C1-unit; reference: EVANS WC, FERNLEY HN, GRIFFITHS E. Biochem J (1965) 95: 819-31.
9. 3-hydroxy-2-naphthoate 2,3-dioxygenase (EC 1.13.11.-): 3-Hydroxy-2-naphthoate (Oc1cc2ccccc2cc1C([O-])=O) + O2 => (3E)-3-[(6E)-6-(carboxymethylene)cyclohexa-2,4-dien-1-ylidene]-2-oxopropanate ([O-]C(=O)C=c1ccccc1=CC(=O)C([O-])=O); reference: van Herwijnen R, Springael D, Slot P, Govers HA, Parsons JR. Appl Environ Microbiol (2003) 69(1): 186-90.
10. 3-hydroxy-2-naphthoate hydroxylase (EC 1.14.-.-): 3-Hydroxy-2-naphthoate (Oc1cc2ccccc2cc1C([O-])=O) + 2H+ + 2e- + O2 => 2,3-Dihydroxynaphthalene (Oc1cc2ccccc2cc1O) + H2O + CO2; rule bt0060: vic-Hydroxycarboxyaromatic to Catechol derivative; reference: EVANS WC, FERNLEY HN, GRIFFITHS E. Biochem J (1965) 95: 819-31.
11. no enzyme named: (3E)-3-[(6E)-6-(carboxymethylene)cyclohexa-2,4-dien-1-ylidene]-2-oxopropanate ([O-]C(=O)C=c1ccccc1=CC(=O)C([O-])=O) => Cyclohexa-3,5-diene-1,2-dicarboxylate ([O-]C(=O)C1C=CC=CC1C([O-])=O); reference: van Herwijnen R, Springael D, Slot P, Govers HA, Parsons JR. Appl Environ Microbiol (2003) 69(1): 186-90.
12. no enzyme named: 2,3-Dihydroxynaphthalene (Oc1cc2ccccc2cc1O) => Phthalate ([O-]C(=O)c1ccccc1C([O-])=O); reference: Annweiler E, Richnow HH, Antranikian G, Hebenbrock S, Garms C, Franke S, Francke W, Michaelis W. Appl Environ Microbiol (2000) 66(2): 518-23.
13. cis-1,2-dihydrobenzene-1,2-diol dehydrogenase (EC 1.3.1.19): Cyclohexa-3,5-diene-1,2-dicarboxylate ([O-]C(=O)C1C=CC=CC1C([O-])=O) + NAD+ => Phthalate ([O-]C(=O)c1ccccc1C([O-])=O) + H+ + NADH; reference: van Herwijnen R, Springael D, Slot P, Govers HA, Parsons JR. Appl Environ Microbiol (2003) 69(1): 186-90.

Text map:
            Graphical map (20k)                                                  Graphical map (5k)

                Anthracene                                                          Anthracene
      Mycobacterium vanbaalenii PYR-1                                     Mycobacterium vanbaalenii PYR-1
     Sphingomonas paucimobilis EPA 505                                                   |
         Pseudomonas rhodesiae KK1                                                       |
          Sphingomonas sp. LB 126                                                        |
              Rhodococcus sp.                                                            |
                     |                                                                   |
                     | naphthalene                                                       | anthracene
                     | 1,2-dioxygenase                                                   | 9,10-dioxygenase
                     |                                                                   |
                     v                                                                   v
     cis-1,2-Dihydroanthracene-1,2-diol                               [cis-9,10-Dihydroanthracene-9,10-diol]
                     |                                                                   |
                     | cis-1,2-dihydro-1,2-dihydroxy-                                    | cis-9,10-dihydro-
                     | naphthalene dehydrogenase                                         | anthracene-9,10-diol
                     |                                                                   | dehydrogenase
                     |          anthracene-1,2-diol                                      |
                     v            1,2-dioxygenase                                        v
	    Anthracene-1,2-diol ------------------> [3-[(Z)-2-Carboxyvinyl]-     9,10-Anthraquinone
                     |                                   2-naphthoate]                   |
                     | anthracene-1,2-diol                                               |
                     | 1,2-dioxygenase                                                   v
                     |                                                                 to the
                     v                                                          Anthracene (fungal)
         [4-(2-Hydroxynaph-3-yl)-          E                                          Pathway
            2-oxobut-3-enoate] -------------------------> 6,7-Benzocoumarin
                     |
                     | 4-(2-hydroxynaph-3-yl)-
                     | 2-oxobut-3-enoate
                     | hydratase-aldolase
                     |
                     |           3-hydroxy-2-napthoate
                     v                hydroxylase
           3-Hydroxy-2-naphthoate ------------------> 2,3-Dihydroxynaphthalene
                     |                                            |
                     | 3-hydroxy-2-naphthoate                     | B
                     | 2,3-dioxygenase                            |
                     |                                            v
                     v                                            |
    [(3E)-3-[6Z)-6-(Carboxymethylene)-                            v
      cyclohexa-2,4-dien-1-ylidiene]-                        Salicylate
            2-oxopropanoanate]                                    |
                     |                                            |
                     |                                            |
                     | D                                          |
                     v                                            |
                     |                                            v
                     v                                          to the
         [Cyclohexa-3,5-diene-1,2-                           Naphthalene
              dicarboxylate]                                   Pathway
                     |
                     | cyclohexa-3,5-diene-1,2-
                     | dicarboxylate dehydrogenase
                     |
                     v
                 Phthalate
                     |
                     |
                     |
                     v
                   to the
              Phthalate Family
                  Pathway